RHEA:31187: (3S)-hydroxydecanoyl-CoA + NAD(+) = 3-oxodecanoyl-CoA + NADH + H(+)

Left side:
- (3S)-hydroxydecanoyl-CoA [(S)-3-hydroxydecanoyl-CoA(4−)]: CHEBI:62616; formula C31H50N7O18P3S, charge -4; SMILES CCCCCCC[C@H](O)CC(=O)SCCNC(=O)CCNC(=O)[C@H](O)C(C)(C)COP(=O)([O-])OP(=O)([O-])OC[C@H]1O[C@@H](n2cnc3c(N)ncnc32)[C@H](O)[C@@H]1OP(=O)([O-])[O-]
- NAD(+) [NAD(1−)]: CHEBI:57540; formula C21H26N7O14P2, charge -1; SMILES NC(=O)c1ccc[n+]([C@@H]2O[C@H](COP(=O)([O-])OP(=O)([O-])OC[C@H]3O[C@@H](n4cnc5c(N)ncnc54)[C@H](O)[C@@H]3O)[C@@H](O)[C@H]2O)c1
Right side:
- 3-oxodecanoyl-CoA [3-oxodecanoyl-CoA(4−)]: CHEBI:62548; formula C31H48N7O18P3S, charge -4; SMILES CCCCCCCC(=O)CC(=O)SCCNC(=O)CCNC(=O)[C@H](O)C(C)(C)COP(=O)([O-])OP(=O)([O-])OC[C@H]1O[C@@H](n2cnc3c(N)ncnc32)[C@H](O)[C@@H]1OP(=O)([O-])[O-]
- NADH [NADH(2−)]: CHEBI:57945; formula C21H27N7O14P2, charge -2; SMILES NC(=O)C1=CN([C@@H]2O[C@H](COP(=O)([O-])OP(=O)([O-])OC[C@H]3O[C@@H](n4cnc5c(N)ncnc54)[C@H](O)[C@@H]3O)[C@@H](O)[C@H]2O)C=CC1
- H(+) [hydron]: CHEBI:15378; formula H, charge 1; SMILES [H+]
Reaction SMILES (left to right): CCCCCCC[C@H](O)CC(=O)SCCNC(=O)CCNC(=O)[C@H](O)C(C)(C)COP(=O)([O-])OP(=O)([O-])OC[C@H]1O[C@@H](N2C=NC3=C2N=CN=C3N)[C@H](O)[C@@H]1OP(=O)([O-])[O-].NC(=O)C1=CC=C[N+]([C@@H]2O[C@H](COP(=O)([O-])OP(=O)([O-])OC[C@H]3O[C@@H](N4C=NC5=C4N=CN=C5N)[C@H](O)[C@@H]3O)[C@@H](O)[C@H]2O)=C1>>CCCCCCCC(=O)CC(=O)SCCNC(=O)CCNC(=O)[C@H](O)C(C)(C)COP(=O)([O-])OP(=O)([O-])OC[C@H]1O[C@@H](N2C=NC3=C2N=CN=C3N)[C@H](O)[C@@H]1OP(=O)([O-])[O-].NC(=O)C1=CN([C@@H]2O[C@H](COP(=O)([O-])OP(=O)([O-])OC[C@H]3O[C@@H](N4C=NC5=C4N=CN=C5N)[C@H](O)[C@@H]3O)[C@@H](O)[C@H]2O)C=CC1.[H+]
Status: approved, chemically balanced.
Gene Ontology function: GO:0003857 (3S)-3-hydroxyacyl-CoA dehydrogenase (NAD+) activity
Cross-references: Reactome R-HSA-77342.4; KEGG R04743
Specific form of: a medium-chain (3S)-3-hydroxyacyl-CoA + NAD(+) = a medium-chain 3-oxoacyl-CoA + NADH + H(+) (RHEA:78919)

Enzymes curated in Swiss-Prot (14 proteins, 7 organisms):
- Rattus norvegicus (Rat): Ehhadh, Peroxisomal bifunctional enzyme (P07896; physiological direction left-to-right; experimental; PMID:2303409); Hadha, Trifunctional enzyme subunit alpha, mitochondrial (Q64428; physiological direction left-to-right; by similarity); Hadh, Hydroxyacyl-coenzyme A dehydrogenase, mitochondrial (Q9WVK7; by similarity)
- Sus scrofa (Pig): HADH, Hydroxyacyl-coenzyme A dehydrogenase, mitochondrial (P00348; experimental; PMID:2817332); HADHA, Trifunctional enzyme subunit alpha, mitochondrial (Q29554; physiological direction left-to-right; by similarity)
- Cavia porcellus (Guinea pig): EHHADH, Peroxisomal bifunctional enzyme (P55100; physiological direction left-to-right; by similarity)
- Danio rerio (Zebrafish) (Brachydanio rerio): ehhadh, Peroxisomal bifunctional enzyme (Q6NYL3; physiological direction left-to-right; by similarity)
- Homo sapiens (Human): HADHA, Trifunctional enzyme subunit alpha, mitochondrial (P40939; physiological direction left-to-right; curator inference; PMID:1550553, PMID:8163672); EHHADH, Peroxisomal bifunctional enzyme (Q08426; physiological direction left-to-right; by similarity); HADH, Hydroxyacyl-coenzyme A dehydrogenase, mitochondrial (Q16836; by similarity)
- Mus musculus (Mouse): Hadh, Hydroxyacyl-coenzyme A dehydrogenase, mitochondrial (Q61425; by similarity); Hadha, Trifunctional enzyme subunit alpha, mitochondrial (Q8BMS1; physiological direction left-to-right; by similarity); Ehhadh, Peroxisomal bifunctional enzyme (Q9DBM2; physiological direction left-to-right; by similarity)
- Pongo abelii (Sumatran orangutan) (Pongo pygmaeus abelii): EHHADH, Peroxisomal bifunctional enzyme (Q5R5M8; physiological direction left-to-right; by similarity)

Literature: PMID:2303409
